A KEGG ortholog group

Functional classification:
KEGG Orthology (KO) > Brite Hierarchies > Protein families: genetic information processing > Messenger RNA biogenesis
Messenger RNA biogenesis > Eukaryotic type > mRNA degradation factors > 5'-3' decay > Other 5'-3' decay factors
Messenger RNA biogenesis > Eukaryotic type > mRNA degradation factors > 3'-5' decay > Other 3'-5' decay factors

This ortholog is helicase with zinc finger domain.
KEGG ortholog K25168
Symbol: HELZ
EC: 5.6.2.-

Genes in model organisms:
Homo sapiens (human): HELZ
Mus musculus (house mouse): Helz
Drosophila melanogaster (fruit fly): Helz
Rattus norvegicus (rat): Helz
Danio rerio (zebrafish): helz

References:
Hasgall PA et al. The putative RNA helicase HELZ promotes cell proliferation, translation initiation and ribosomal protein S6 phosphorylation. PLoS One 6:e22107 (2011) doi:10.1371/journal.pone.0022107
Hanet A et al. HELZ directly interacts with CCR4-NOT and causes decay of bound mRNAs. Life Sci Alliance 2:e201900405 (2019) doi:10.26508/lsa.201900405
